MED29: pathway-derived functional interactions
Reactome functional interaction network. Organism: Homo sapiens.

- MED29 acts on and is inhibited (-) by [activation, inhibition] TGFB1, TNF, WNT1, WNT10B.
- MED29 inhibits (-) and is acted on by [activation, inhibition, same reaction] CEBPA.
- MED29 is acted on by [expression control] NR3C1.
- MED29 is functionally linked, without direction, to [same complex, same reaction, shared input] CREBBP, HELZ2, NCOA1, NCOA2, RXRA.
- MED29 is functionally linked, without direction, to [same complex, same reaction] MED1.
- MED29 is functionally linked, without direction, to [same complex, shared input] EP300, FAM120B, NCOA3, PPARG, PPARGC1A, THRAP3.
- MED29 is functionally linked, without direction, to [same complex] CCNC, CDK19, CDK8, MED10, MED11, MED12, MED13, MED13L, MED14, MED15, MED16, MED17, MED18, MED19, MED20, MED21, MED22, MED23, MED24, MED25, MED26, MED27, MED28, MED30, MED31, MED4, MED6, MED7, MED8, MED9.
- MED29 is functionally linked, without direction, to [same reaction] CARM1, CCND3, CDK4, CEBPB, CHD9, EBF1, NCOA6, PPARA, SMARCD3, TBL1X, TBL1XR1, TGS1.
- MED29 is functionally linked, without direction, to [shared input] FABP4, HDAC3, NCOR1, NCOR2.